Organism: Rhizobium etli (strain ATCC 51251 / DSM 11541 / JCM 21823 / NBRC 15573 / CFN 42)

Sub-pathway: XMP from xanthine
Step 1 of 1: Xanthine-guanine phosphoribosyltransferase, gene gpt (RHE_CH01754), UniProt Q2K9D7, EC 2.4.2.-, 2.4.2.22
  guanine + 5-phospho-alpha-D-ribose 1-diphosphate => GMP + diphosphate [RHEA:25424]
  xanthine + 5-phospho-alpha-D-ribose 1-diphosphate => XMP + diphosphate [RHEA:10800]
  hypoxanthine + 5-phospho-alpha-D-ribose 1-diphosphate => IMP + diphosphate [RHEA:17973]
  Cofactors: Mg(2+)
  Location: Cell inner membrane; Peripheral membrane protein
  Function: Purine salvage pathway enzyme that catalyzes the transfer of the ribosyl-5-phosphate group from 5-phospho-alpha-D-ribose 1-diphosphate (PRPP) to the N9 position of the 6-oxopurines guanine and xanthine to form the corresponding ribonucleotides GMP (guanosine 5'-monophosphate) and XMP (xanthosine 5'-monophosphate), with the release of PPi. To a lesser extent, also acts on hypoxanthine.
  Evidence for the pathway: by sequence model

Pathway: XMP biosynthesis via salvage pathway (purine metabolism) in Rhizobium etli (strain ATCC 51251 / DSM 11541 / JCM 21823 / NBRC 15573 / CFN 42).
